Curated chemical-gene interactions, Comparative Toxicogenomics Database
Organism: Homo sapiens

The compound results in increased expression of mRNA:
- ANTXR2, CRIP1, DUSP1, FOS, FOSB, NR4A2, RGCC, RGS2 (PMID 21092101)
- ADNP2, PARP4, PCMT1, PEX1, RNMT (PMID 19949822)
- AKT1 (PMID 19440698)
- CXCL8 (PMID 11756416)

The compound results in decreased expression of mRNA:
- ATM, BAX, HOMER3, PSMD1, SULT1A1, VEGFA (PMID 19949822)
- DDR2, HILPDA, STC2 (PMID 21092101)

The compound results in increased activity of protein:
- MAPK1, MAPK3, RELA (PMID 11756416)

The compound results in increased expression of protein:
- AKT1 (PMID 19440698)
- PTH (PMID 10423626)

The compound results in increased phosphorylation of protein:
- AKT1 (PMID 19440698)
- GSK3B (PMID 15475000)

The compound results in increased secretion of protein:
- CXCL8 (PMID 11756416)

The compound results in decreased activity of protein:
- GSK3B (PMID 10998351)

The compound affects the expression of mRNA:
- KLF6 (PMID 21092101)

Interactions in context:
- the compound inhibits the reaction [Ouabain results in increased expression of ATP1A1 mRNA] (PMID 19995221)
- the compound inhibits the reaction [Ouabain results in increased expression of ATP1A1 protein] (PMID 19995221)
- the compound inhibits the reaction [Ouabain results in increased expression of ATP1A2 mRNA] (PMID 19995221)
- [the compound Chloride results in increased abundance of the compound] inhibits the reaction [Paraquat results in increased expression of BAX mRNA] (PMID 26074776)
- [the compound Chloride results in increased abundance of the compound] inhibits the reaction [Paraquat results in increased expression of BAX protein] (PMID 26074776)
- [the compound Chloride results in increased abundance of the compound] which results in decreased expression of BAX mRNA (PMID 26074776)
- [the compound Chloride results in increased abundance of the compound] which results in decreased expression of BAX protein (PMID 26074776)
- the compound inhibits the reaction [sodium arsenite affects the localization of BAX protein] (PMID 17849503)
- the compound inhibits the reaction [sodium arsenite promotes the reaction [BAX protein binds to BAX protein]] (PMID 17849503)
- [the compound Chloride results in increased abundance of the compound] promotes the reaction [Paraquat results in increased expression of BCL2 mRNA] (PMID 26074776)
- [the compound Chloride results in increased abundance of the compound] which results in increased expression of BCL2 mRNA (PMID 26074776)
- [the compound Chloride results in increased abundance of the compound] which results in increased expression of BCL2 protein (PMID 26074776)
- the compound inhibits the reaction [Ethanol results in decreased expression of BCL2 mRNA] (PMID 21878650)
- [Paraquat co-treated with [the compound Chloride results in increased abundance of the compound]] results in increased expression of BCL2 protein (PMID 26074776)
- BDNF gene polymorphism affects the susceptibility to the compound (PMID 19018715)
- BDNF protein results in increased susceptibility to the compound (PMID 19018715)
- [the compound Chloride results in increased abundance of the compound] inhibits the reaction [Paraquat results in decreased expression of BDNF mRNA] (PMID 26074776)
- [the compound Chloride results in increased abundance of the compound] inhibits the reaction [Paraquat results in decreased secretion of BDNF protein] (PMID 26074776)
- [the compound Chloride results in increased abundance of the compound] which results in increased expression of BDNF mRNA (PMID 26074776)
- [the compound Chloride results in increased abundance of the compound] which results in increased secretion of BDNF protein (PMID 26074776)
- [the compound Chloride results in increased abundance of the compound] inhibits the reaction [Paraquat results in increased activity of CASP3 protein] (PMID 26074776)
- the compound inhibits the reaction [Monensin results in increased activity of CASP3 protein] (PMID 20799912)
- the compound inhibits the reaction [sodium arsenite results in increased activity of CASP3 protein] (PMID 17849503)
- the compound inhibits the reaction [Monensin results in increased activity of CASP7 protein] (PMID 20799912)
- the compound inhibits the reaction [Camptothecin results in increased activity of CASP8 protein] (PMID 15475000)
- the compound inhibits the reaction [Etoposide results in increased activity of CASP8 protein] (PMID 15475000)
- the compound inhibits the reaction [Ethanol results in decreased expression of CCND2 mRNA] (PMID 21878650)
- DRD1 gene polymorphism affects the susceptibility to the compound (PMID 19153942)
- DRD1 protein results in increased susceptibility to the compound (PMID 19153942)
- the compound inhibits the reaction [Camptothecin results in increased expression of and affects the localization of FAS protein] (PMID 15475000)
- the compound inhibits the reaction [Etoposide results in increased expression of and affects the localization of FAS protein] (PMID 15475000)
- the compound promotes the reaction [sodium arsenite results in increased phosphorylation of GSK3A protein] (PMID 17849503)
- the compound inhibits the reaction [GSK3B protein binds to TP53 protein] (PMID 15475000)
- the compound promotes the reaction [sodium arsenite results in increased phosphorylation of GSK3B protein] (PMID 17849503)
- Magnesium affects the reaction [the compound results in decreased activity of GSK3B protein] (PMID 10998351)
- [the compound Chloride results in increased abundance of the compound] which results in increased expression of HMOX1 mRNA (PMID 26074776)
- Edaravone inhibits the reaction [[Pilocarpine co-treated with the compound] results in increased expression of IL1B mRNA] (PMID 19951488)
- Edaravone inhibits the reaction [[Pilocarpine co-treated with the compound] results in increased expression of IL1B protein] (PMID 19951488)
- [Pilocarpine co-treated with the compound] results in increased expression of IL1B mRNA (PMID 19951488)
- [Pilocarpine co-treated with the compound] results in increased expression of IL1B protein (PMID 19951488)
- the compound inhibits the reaction [Acrolein results in increased phosphorylation of MAPT protein] (PMID 12605413)
- the compound inhibits the reaction [Ethanol results in increased expression of MIR302B] (PMID 21878650)
- [the compound Chloride results in increased abundance of the compound] inhibits the reaction [Paraquat results in increased expression of MIR34A mRNA] (PMID 26074776)
- [the compound Chloride results in increased abundance of the compound] which results in decreased expression of MIR34A mRNA (PMID 26074776)
- the compound inhibits the reaction [Ethanol results in increased expression of MIR497] (PMID 21878650)
- [the compound Chloride results in increased abundance of the compound] which affects the localization of NFE2L2 protein (PMID 26074776)
- [the compound Chloride results in increased abundance of the compound] which results in increased expression of NFE2L2 mRNA (PMID 26074776)
- [the compound Chloride results in increased abundance of the compound] which results in increased expression of NQO1 mRNA (PMID 26074776)
- NR1D1 gene polymorphism affects the susceptibility to the compound (PMID 20348464)
- the compound inhibits the reaction [sodium arsenite results in increased cleavage of PARP1 protein] (PMID 17849503)
- [Guanosine Triphosphate co-treated with the compound] results in decreased activity of POMC protein modified form (PMID 2550106)
- the compound inhibits the reaction [PRKCG protein mutant form binds to PRKCG protein mutant form] (PMID 20398063)
- [SCNN1A protein binds to SCNN1B protein binds to SCNN1G protein] which results in increased transport of the compound (PMID 18665318)
- the compound promotes the reaction [SLC13A2 protein results in increased uptake of Citric Acid] (PMID 12826022)
- the compound promotes the reaction [SLC20A1 protein results in increased uptake of Phosphates] (PMID 17494632)
- the compound promotes the reaction [SLC20A2 protein results in increased uptake of Phosphates] (PMID 17494632)
- Phloretin inhibits the reaction [SLC9A1 protein alternative form affects the transport of [Sodium co-treated with the compound]] (PMID 12765964)
- SLC9A1 protein alternative form affects the transport of [Sodium co-treated with the compound] (PMID 12765964)
- SLC9B2 protein affects the transport of [Sodium co-treated with the compound] (PMID 18000046)
- the compound inhibits the reaction [sodium arsenite results in increased expression of and affects the localization of TP53 protein] (PMID 17849503)
- the compound inhibits the reaction [Monensin results in increased expression of TRPM2 protein alternative form] (PMID 20799912)
- [the compound Chloride results in increased abundance of the compound] which results in increased expression of UGCG mRNA (PMID 26074776)

Effects on cell and tissue processes:
- [the compound Chloride results in increased abundance of the compound] inhibits the reaction [Paraquat results in increased apoptotic DNA fragmentation], in Neurons, Cell Line, Tumor (PMID 26074776)
- the compound results in increased apoptotic DNA fragmentation, in Adrenal Cortex, Cells, Cultured (PMID 18030749)
- [the compound Chloride results in increased abundance of the compound] inhibits the reaction [[Paraquat results in increased apoptotic process] which results in increased expression of ANXA5 protein], in Neurons, Cell Line, Tumor (PMID 26074776)
- the compound inhibits the reaction [Camptothecin results in increased apoptotic process], in Hep G2 Cells (PMID 15475000)
- the compound inhibits the reaction [Etoposide results in increased apoptotic process], in Hep G2 Cells (PMID 15475000)
- the compound inhibits the reaction [[Monensin results in increased abundance of Calcium] which results in increased apoptotic process], in Olfactory Mucosa, Neural Stem Cells (PMID 20799912)
- the compound inhibits the reaction [[Monensin results in increased abundance of Sodium] which results in increased apoptotic process], in Olfactory Mucosa, Neural Stem Cells (PMID 20799912)
- the compound results in decreased apoptotic process, in Adrenal Cortex, Tumor Cells, Cultured (PMID 18030749)
- the compound results in decreased apoptotic process, in Adrenal Cortex, Cells, Cultured (PMID 18030749)
- the compound results in increased apoptotic process, in Embryonic Structures, Cell Line (PMID 11281642)
- the compound results in increased apoptotic process, in HL-60 Cells (PMID 14682396)
- MIR34A mRNA inhibits the reaction [[the compound Chloride results in increased abundance of the compound] inhibits the reaction [[Paraquat results in increased apoptotic process] which results in increased expression of ANXA5 protein]], in Neurons, Cell Line, Tumor (PMID 26074776)
- NFE2L2 protein affects the reaction [[the compound Chloride results in increased abundance of the compound] inhibits the reaction [[Paraquat results in increased apoptotic process] which results in increased expression of ANXA5 protein]], in Neurons, Cell Line, Tumor (PMID 26074776)
- Tetradecanoylphorbol Acetate inhibits the reaction [the compound results in increased apoptotic process], in HL-60 Cells (PMID 14682396)
- the compound results in increased autophagy, in Neurons, Cell Line, Tumor, Cell Line (PMID 16186256)
- the compound affects calcium ion homeostasis, in Body Fluids (PMID 26828622)
- JUN affects the reaction [the compound results in increased cell death], in HL-60 Cells (PMID 14682396)
- JUN affects the reaction [the compound results in increased cell population proliferation], in HL-60 Cells (PMID 14682396)
- the compound results in decreased cell population proliferation, in B-Lymphocytes, Cell Line, Tumor (PMID 14682396)
- the compound results in increased cell population proliferation, in HL-60 Cells (PMID 14682396)
- the compound results in increased cell population proliferation, in Brain, Cell Line, Tumor (PMID 19440698)
- [the compound Chloride results in increased abundance of the compound] inhibits the reaction [Aldosterone results in decreased cellular metabolic process], in Liver, Cell Line, Tumor (PMID 29957541)
- [the compound Chloride results in increased abundance of the compound] inhibits the reaction [Paraquat results in decreased cellular metabolic process], in Neurons, Cell Line, Tumor (PMID 26074776)
- MIR34A mRNA inhibits the reaction [[the compound Chloride results in increased abundance of the compound] inhibits the reaction [Paraquat results in decreased cellular metabolic process]], in Neurons, Cell Line, Tumor (PMID 26074776)
- NFE2L2 protein affects the reaction [[the compound Chloride results in increased abundance of the compound] inhibits the reaction [Paraquat results in decreased cellular metabolic process]], in Neurons, Cell Line, Tumor (PMID 26074776)
- [Environmental Pollutants results in decreased metal ion homeostasis] which results in increased abundance of the compound, in Blood (PMID 27592743)
- [the compound Chloride results in increased abundance of the compound] inhibits the reaction [Paraquat results in decreased neuron projection development], in Neurons, Cell Line, Tumor (PMID 26074776)
- [the compound Chloride results in increased abundance of the compound] which results in increased neuron projection development, in Neurons, Cell Line, Tumor (PMID 26074776)
- MIR34A mRNA inhibits the reaction [[the compound Chloride results in increased abundance of the compound] inhibits the reaction [Paraquat results in decreased neuron projection development]], in Neurons, Cell Line, Tumor (PMID 26074776)
- NFE2L2 protein affects the reaction [[the compound Chloride results in increased abundance of the compound] inhibits the reaction [Paraquat results in decreased neuron projection development]], in Neurons, Cell Line, Tumor (PMID 26074776)
- arsenic acid inhibits the reaction [the compound results in increased phosphate ion transmembrane transport], in Erythrocytes (PMID 12672655)
- the compound promotes the reaction [SLC20A1 protein results in increased phosphate ion transmembrane transport], in Oocytes (PMID 17494632)
- the compound promotes the reaction [SLC20A2 protein results in increased phosphate ion transmembrane transport], in Oocytes (PMID 17494632)
- the compound results in increased phosphate ion transmembrane transport, in Erythrocytes (PMID 12672655)
- Phloretin inhibits the reaction [the compound results in increased phosphate ion transmembrane transport], in Erythrocytes (PMID 12672655)
- Sodium promotes the reaction [the compound results in increased phosphate ion transmembrane transport], in Erythrocytes (PMID 12672655)
- the compound inhibits the reaction [acetyl phosphate results in increased positive regulation of sequestering of calcium ion], in Blood Platelets, Intracellular Membranes (PMID 7673132)
- [the compound Chloride results in increased abundance of the compound] inhibits the reaction [[Paraquat affects reactive oxygen species metabolic process] which results in increased abundance of Reactive Oxygen Species], in Neurons, Cell Line, Tumor (PMID 26074776)
- MIR34A mRNA inhibits the reaction [[the compound Chloride results in increased abundance of the compound] inhibits the reaction [[Paraquat affects reactive oxygen species metabolic process] which results in increased abundance of Reactive Oxygen Species]], in Neurons, Cell Line, Tumor (PMID 26074776)
- NFE2L2 protein affects the reaction [[the compound Chloride results in increased abundance of the compound] inhibits the reaction [[Paraquat affects reactive oxygen species metabolic process] which results in increased abundance of Reactive Oxygen Species]], in Neurons, Cell Line, Tumor (PMID 26074776)
- [the compound results in decreased activity of GSK3B protein] which results in increased regulation of cell size, in Pulmonary Artery, Myocytes, Smooth Muscle (PMID 20190034)
- the compound results in decreased regulation of heart rate, in Heart (PMID 15591709)
- the compound results in increased sodium ion export across plasma membrane, in Erythrocytes (PMID 12672655)
- the compound affects thyroid hormone metabolic process, in Thyroid Gland (PMID 26332132)

Compound: Lithium (MeSH D008094)
